Organism: Homo sapiens

Regulation collected from pathway and interaction resources:
- SECTM1 (Secreted and transmembrane protein 1) acts on [this gene product] [BioGRID, HINT, HPRD, connectomeDB2020; PMID 10652336, 33961781, 24157461, 24211252]
- TAL1 (T-cell acute lymphocytic leukemia protein 1) induces transcription of [this gene product] [ENCODE-distal, HTRI, HTRIdb, DoRothEA confidence D; PMID 20028976]
- Binding partners, no direction known: LGALS1 [HPRD, InnateDB; PMID 10490978]; PIK3R1 [BioGRID, HINT, HPRD; PMID 12594831, 8918688, 33961781]; SNAP29 [HINT, HPRD; PMID 11423532, 9852078]

Intercellular roles and location: adhesion, cell adhesion, cell surface, extracellular, intracellular, plasma membrane, plasma membrane transmembrane, receptor, transmembrane, transmembrane predicted
NetPath pathways: T Cell Receptor (TCR)

Target: CD7
Identifier: P09564
Protein name: T-cell antigen CD7